# Spironolactone Drug Metabolism Action Pathway (PW144546)

Organism: Homo sapiens
Category: Drug Action

## Compounds and other labels in the diagram
Spironolactone